Reactions of EC class 2.7.4 outside named pathways (BKMS-react)

1. 3-phospho-D-glyceroyl phosphate + (phosphate)n = 3-phosphoglycerate + (phosphate)n+1
   enzyme: 3-phosphoglyceroyl-phosphate-polyphosphate phosphotransferase (EC 2.7.4.17)
   note: natural substrates, generic, polymer
   ids: KEGG R02188; MetaCyc 2.7.4.17-RXN; BRENDA BR47845,BS358205
2. ATP + 5-methyldeoxycytidine 5'-phosphate = ADP + 5-methyldeoxycytidine diphosphate
   enzyme: 5-methyldeoxycytidine-5'-phosphate kinase (EC 2.7.4.19)
   note: natural substrates
   ids: KEGG R04235; MetaCyc 2.7.4.19-RXN; BRENDA BR47846
3. dolichyl diphosphate + (phosphate)n = dolichyl phosphate + (phosphate)n+1
   enzyme: dolichyl-diphosphate-polyphosphate phosphotransferase (EC 2.7.4.20)
   note: natural substrates, generic, polymer
   ids: KEGG R02186; MetaCyc 2.7.4.20-RXN; BRENDA BR47847
4. ATP + nucleoside phosphate = ADP + nucleoside diphosphate
   enzyme: nucleoside-phosphate kinase (EC 2.7.4.4)
   note: general reaction; natural substrates, nucleotide
   ids: KEGG R00334; MetaCyc NUCLEOSIDE-PHOSPHATE-KINASE-RXN; BRENDA BR47851
5. ATP + farnesyl diphosphate = ADP + farnesyl triphosphate
   enzyme: farnesyl-diphosphate kinase (EC 2.7.4.18)
   note: natural substrates
   ids: KEGG R02303; MetaCyc FARNESYL-DIPHOSPHATE-KINASE-RXN; BRENDA BR48073,BS359783
6. ADP + (phosphate)n = AMP + (phosphate)n+1
   enzyme: ATP-polyphosphate phosphotransferase (EC 2.7.4.1); AMP-polyphosphate phosphotransferase (EC 2.7.4.33)
   note: natural substrates, generic, polymer
   ids: MetaCyc RXN-20671; BRENDA BR50487,BS419343
7. GTP + (phosphate)n = GDP + (phosphate)n+1
   enzyme: ATP-polyphosphate phosphotransferase (EC 2.7.4.1); GDP-polyphosphate phosphotransferase (EC 2.7.4.34); polyphosphate kinase (NTP) (EC 2.7.4.B7)
   note: natural substrates, generic, polymer
   ids: MetaCyc RXN-20670; BRENDA BR53241,BS436469,BS437586
8. GTP + AMP = GDP + ADP
   enzyme: nucleoside-triphosphate-adenylate kinase (EC 2.7.4.10); adenylate kinase (EC 2.7.4.3); nucleoside-phosphate kinase (EC 2.7.4.4); guanylate kinase (EC 2.7.4.8)
   note: natural substrates
   ids: MetaCyc RXN-14074; SABIO-RK 14623; BRENDA BS358184
9. GTP + dTMP = GDP + dTDP
   enzyme: dTMP kinase (EC 2.7.4.9);  (EC 2.7.4.M1)
   note: natural substrates
   ids: MetaCyc RXN-17141; BRENDA BS359814
10. 3-diphospho-1D-myo-inositol 1,2,4,5,6-pentakisphosphate + ATP = 3,5-bisdiphospho-1D-myo-inositol 1,2,4,6-tetrakisphosphate + ADP
   enzyme: diphosphoinositol-pentakisphosphate 1-kinase (EC 2.7.4.24)
   note:   Formerly EC 2.7.1.155.; natural substrates
   ids: MetaCyc RXN-10973; BRENDA BS417853
11. ATP + dimethylallyl phosphate = ADP + dimethylallyl diphosphate
   enzyme: isopentenyl phosphate kinase (EC 2.7.4.26)
   note: natural substrates
   ids: MetaCyc RXN-22773; BRENDA BS418471
12. ATP + 1D-myo-inositol hexakisphosphate = ADP + 1D-myo-inositol 3-diphosphate 1,2,4,5,6-pentakisphosphate
   enzyme:  (EC 2.7.4); inositol-hexakisphosphate 5-kinase (EC 2.7.4.21)
   note: This enzyme also phosphorylates Ins(1,3,4,5,6)P5 to Ins(PP)P4, isomer unknown.; natural substrates
   ids: MetaCyc RXN-10971; BRENDA BS437062
13. ADP + ATP = ATP + ADP
   enzyme: nucleoside-diphosphate kinase (EC 2.7.4.6)
   note: natural substrates
   ids: KEGG R00124; BRENDA BS141550
14. UTP + AMP = UDP + ADP
   enzyme: nucleoside-triphosphate-adenylate kinase (EC 2.7.4.10); adenylate kinase (EC 2.7.4.3)
   note: natural substrates
   ids: KEGG R00157; BRENDA BS358186
15. ATP + 5-fluorodeoxyuridine 5'-monophosphate = ADP + 5-fluorodeoxyuridine 5'-diphosphate
   enzyme: UMP/CMP kinase (EC 2.7.4.14); dTMP kinase (EC 2.7.4.9)
   note: natural substrates
   ids: BRENDA BS400048
16. di-trans,poly-cis-Undecaprenyl diphosphate + KDO2-lipid A <=> di-trans,poly-cis-Undecaprenyl phosphate + KDO2-lipid A 1-diphosphate
   enzyme: Kdo2-lipid A phosphotransferase (EC 2.7.4.29)
   note: natural substrates
   ids: MetaCyc RXN-16281
17. Thiamin diphosphate + ADP <=> Thiamin triphosphate + AMP
   enzyme: adenylate kinase (EC 2.7.4.3)
   note: natural substrates
   ids: 
18. ATP + 5-Fluorouridine monophosphate <=> ADP + 5-Fluorouridine diphosphate
   enzyme: UMP/CMP kinase (EC 2.7.4.14)
   note: natural substrates
   ids: 
19. ATP + 5-Fluorouridine diphosphate <=> ADP + 5-Fluorouridine triphosphate
   enzyme: nucleoside-diphosphate kinase (EC 2.7.4.6)
   note: natural substrates
   ids: 
20. ATP + 5-Fluorodeoxyuridine diphosphate <=> ADP + 5-Fluorodeoxyuridine triphosphate
   enzyme: nucleoside-diphosphate kinase (EC 2.7.4.6)
   note: natural substrates
   ids: 
21. all-trans-geranyl-geranyl monophosphate + CTP = geranylgeranyl diphosphate + CDP
   enzyme:  (EC 2.7.4)
   note: natural substrates
   ids: MetaCyc RXN-11628
22. [pyruvate,phosphate dikinase]-phospho-L-threonine + phosphate + H+ = [pyruvate,phosphate dikinase]-L-threonine + diphosphate
   enzyme: [pyruvate, phosphate dikinase]-phosphate phosphotransferase (EC 2.7.4.27)
   note: natural substrates, protein
   ids: MetaCyc RXN-13756
23. [a pyruvate, water dikinase]-phosphate + phosphate + H+ = pyruvate,water dikinase + diphosphate
   enzyme: [pyruvate, water dikinase]-phosphate phosphotransferase (EC 2.7.4.28)
   note: natural substrates, protein
   ids: MetaCyc RXN-13759
24. GTP + dGMP = GDP + dGDP
   enzyme:  (EC 2.7.4.M1)
   note: natural substrates
   ids: MetaCyc RXN-17140
25. [HPr]-O-phospho-L-serine + phosphate + H+ = [HPr]-L-serine + diphosphate
   enzyme:  (EC 2.7.4)
   note: natural substrates
   ids: MetaCyc RXN-22581
26. lipid A-core oligosaccharide (E. coli K-12 core type) + di-trans,octa-cis-undecaprenyl diphosphate = lipid A-core 1-diphosphate + di-trans,octa-cis-undecaprenyl phosphate
   enzyme: Kdo2-lipid A phosphotransferase (EC 2.7.4.29)
   note: natural substrates, generic, polymer
   ids: MetaCyc RXN0-5383
27. [pyruvate, phosphate dikinase] phosphate + phosphate = [pyruvate, phosphate dikinase] + diphosphate
   enzyme: [pyruvate, phosphate dikinase]-phosphate phosphotransferase (EC 2.7.4.27)
   note: natural substrates
   ids: BRENDA BR50309
28. [pyruvate, water dikinase] phosphate + phosphate = [pyruvate, water dikinase] + diphosphate
   enzyme: [pyruvate, water dikinase]-phosphate phosphotransferase (EC 2.7.4.28)
   note: natural substrates
   ids: BRENDA BR50310
29. TDP + (phosphate)n+1 = TTP + (phosphate)n
   enzyme: ATP-polyphosphate phosphotransferase (EC 2.7.4.1); polyphosphate kinase (NTP) (EC 2.7.4.B7)
   note: natural substrates, generic, polymer
   ids: BRENDA BS359737
30. GDP + [phosphate]n = GMP + [phosphate]n+1
   enzyme: AMP-polyphosphate phosphotransferase (EC 2.7.4.33)
   note: natural substrates, generic, polymer
   ids: BRENDA BS421971
31. GMP + [phosphate]n = GDP + [phosphate]n-1
   enzyme: AMP-polyphosphate phosphotransferase (EC 2.7.4.33)
   note: natural substrates, generic, polymer
   ids: BRENDA BS421985
32. CDP + (phosphate)n = CTP + (phosphate)n-1
   enzyme: ATP-polyphosphate phosphotransferase (EC 2.7.4.1)
   note: natural substrates, generic, polymer
   ids: BRENDA BS436420
33. CDP + (phosphate)n+1 = CTP + (phosphate)n
   enzyme: ATP-polyphosphate phosphotransferase (EC 2.7.4.1); polyphosphate kinase (NTP) (EC 2.7.4.B7)
   note: natural substrates, generic, polymer
   ids: BRENDA BS359732
34. dADP + (phosphate)n+1 = dATP + (phosphate)n
   enzyme: ATP-polyphosphate phosphotransferase (EC 2.7.4.1)
   note: natural substrates, generic, polymer
   ids: BRENDA BS359734
35. UDP + (phosphate)n = UTP + (phosphate)n-1
   enzyme: ATP-polyphosphate phosphotransferase (EC 2.7.4.1)
   note: natural substrates, generic, polymer
   ids: BRENDA BS436573
36. UDP + (phosphate)n+1 = UTP + (phosphate)n
   enzyme: ATP-polyphosphate phosphotransferase (EC 2.7.4.1); polyphosphate kinase (NTP) (EC 2.7.4.B7)
   note: natural substrates, generic, polymer
   ids: BRENDA BS359733
37. NTP + (phosphate)n = NDP + (phosphate)n+1
   enzyme: polyphosphate kinase (NTP) (EC 2.7.4.B7)
   note: natural substrates, generic, polymer
   ids: BRENDA BR53212
38. ATP + 5-aza-cidofovir = ADP + phospho-5-aza-cidofovir
   enzyme: UMP/CMP kinase (EC 2.7.4.14)
   note: natural substrates
   ids: BRENDA BS436306
39. ATP + cidofovir = ADP + phospho-cidofovir
   enzyme: UMP/CMP kinase (EC 2.7.4.14)
   note: natural substrates
   ids: BRENDA BS436323
40. 5-diphospho-1D-myo-inositol 1,2,3,4,6-pentakisphosphate + ATP = 3,5-bisdiphospho-1D-myo-inositol 1,2,4,6-tetrakisphosphate + ADP
   enzyme: diphosphoinositol-pentakisphosphate 1-kinase (EC 2.7.4.24)
   note: natural substrates
   ids: BRENDA BS417866
41. ATP + geranyl phosphate = ADP + geranyl diphosphate
   enzyme: isopentenyl phosphate kinase (EC 2.7.4.26)
   note: natural substrates
   ids: BRENDA BS418473
42. ATP + 1D-myo-inositol 5-diphosphate 2,3,4,5,6-pentakisphosphate = ADP + 1D-myo-inositol 1,5-bis(diphosphate) 2,3,4,6-tetrakisphosphate
   enzyme: inositol-hexakisphosphate 5-kinase (EC 2.7.4.21)
   note: natural substrates
   ids: BRENDA BS436299
43. ATP + dNDP = ADP + dNTP
   enzyme: nucleoside-diphosphate kinase (EC 2.7.4.6)
   note: natural substrates, generic
   ids: BRENDA BS378500
44. tubulin-GDP-complex + ATP = tubulin-GTP-complex + ADP
   enzyme: nucleoside-diphosphate kinase (EC 2.7.4.6)
   note: natural substrates
   ids: BRENDA BS370531
45. ATP + a nucleoside monophosphate = ADP + a nucleotide diphosphate
   enzyme: yeast UMP kinase (EC 2.7.4.B1)
   note: natural substrates, nucleotide
   ids: BRENDA BR48817
46. L-dTMP + ATP = L-dTDP + ADP
   enzyme: dTMP kinase (EC 2.7.4.9)
   note: natural substrates
   ids: BRENDA BS386534
47. ATP + 1D-myo-inositol 5-diphosphate pentakisphosphate = ADP + 1D-myo-inositol bisdiphosphate tetrakisphosphate
   enzyme: diphosphoinositol-pentakisphosphate 1-kinase (EC 2.7.4.24)
   note: natural substrates
   ids: BRENDA BS402437
48. dCDP + (phosphate)n+1 = dCTP + (phosphate)n
   enzyme: ATP-polyphosphate phosphotransferase (EC 2.7.4.1)
   note: natural substrates, generic, polymer
   ids: BRENDA BS359736
49. dGDP + (phosphate)n+1 = dGTP + (phosphate)n
   enzyme: ATP-polyphosphate phosphotransferase (EC 2.7.4.1)
   note: natural substrates, generic, polymer
   ids: BRENDA BS359735
50. ditrans-octacis-undecaprenyl diphosphate + alpha-D-Kdo-(2->4)-alpha-D-Kdo-(2->6)-lipid A = ditrans-octacis-undecaprenyl phosphate + alpha-D-Kdo-(2->4)-alpha-D-Kdo-(2->6)-lipid A 1-diphosphate
   enzyme: Kdo2-lipid A phosphotransferase (EC 2.7.4.29)
   note: natural substrates
   ids: BRENDA BR51305
51. AMP + [phosphate]n = ADP + [phosphate]n-1
   enzyme: AMP-polyphosphate phosphotransferase (EC 2.7.4.33)
   note: natural substrates, generic, polymer
   ids: BRENDA BS421844
52. ADP + [phosphate]n = AMP + [phosphate]n+1
   enzyme: AMP-polyphosphate phosphotransferase (EC 2.7.4.33)
   note: natural substrates, generic, polymer
   ids: BRENDA BS421839